MNXR148094: vermelone:NADP+ delta5-oxidoreductase

Reaction: 1,3,8-trihydroxynaphthalene + H(+) + NADPH = NADP(+) + Vermelone
Mass and charge balanced.
Compounds:
- 1,3,8-trihydroxynaphthalene (MNXM1371562; chebi:18393), C10H8O3, charge 0, SMILES OC1=CC2=C(C(O)=CC=C2)C(O)=C1
- H(+) (MNXM1; mnx:PROTON), H, charge 1, SMILES [H+]
- NADPH (MNXM738702; chebi:57783), C21H26N7O17P3, charge -4, SMILES NC(=O)C1=CN([C@@H]2O[C@H](COP(=O)([O-])OP(=O)([O-])OC[C@H]3O[C@@H](N4C=NC5=C4N=CN=C5N)[C@H](OP(=O)([O-])[O-])[C@@H]3O)[C@@H](O)[C@H]2O)C=CC1
- NADP(+) (MNXM5; chebi:58349), C21H25N7O17P3, charge -3, SMILES NC(=O)C1=CC=C[N+]([C@@H]2O[C@H](COP(=O)([O-])OP(=O)([O-])OC[C@H]3O[C@@H](N4C=NC5=C4N=CN=C5N)[C@H](OP(=O)([O-])[O-])[C@@H]3O)[C@@H](O)[C@H]2O)=C1
- Vermelone (MNXM9226; chebi:9957), C10H10O3, charge 0, SMILES O=C1CC(O)CC2=C1C(O)=CC=C2
EC numbers: 1.1.1.252 (tetrahydroxynaphthalene reductase)

The same reaction in each source database:
- KEGG R03322 (vermelone:NADP+ delta5-oxidoreductase): Vermelone + NADP+ <=> 1,3,8-Naphthalenertriol + NADPH + H+
- ModelSEED rxn02381 (Vermelone:NADP+ delta5-oxidoreductase; R03322): NADP + Vermelone = NADPH + H+ + 1,3,8-Naphthalenertriol
